EC 1.3.8.8: long-chain acyl-CoA dehydrogenase (BRENDA) (part 3 of 3)

Subunits:
- x * 43000; Mus musculus, Homo sapiens [Yamada 2005]
- x * 44000, SDS-PAGE; Homo sapiens, Sus scrofa [Eder 1997]
- x * 44672, subunit, nucleotide sequence; Rattus norvegicus [Matsubara 1989]
- dimer (2 * 64833, amino acid sequence determination, 2 * 64000, recombinant enzyme, SDS-PAGE); Acinetobacter sp. [Tani 2002]
- homodimer; Homo sapiens [Goetzman 2007]
- homodimer (x-ray crystallography); Homo sapiens [McAndrew 2008]
- tetramer; Caenorhabditis elegans [Li 2010]
- tetramer (4 * 38000-45200, SDS-PAGE); Rattus norvegicus, Bos taurus [Ikeda 1987, Ikeda 1985c, Dommes 1984, Furuta 1981a, Hall 1976]

Molecular weight:
- 110000 Da; Homo sapiens [Yamada 2005]
- 120000 Da (HPLC gel filtration); Homo sapiens [Goetzman 2007]
- 135000 Da (recombinant enzyme, gel filtration); Acinetobacter sp. [Tani 2002]
- 168000 Da (gel filtration); Rattus norvegicus [Furuta 1981a]
- 172000 Da (gel electrophoresis); Bos taurus [Dommes 1984]
- 180000 Da (gel filtration); Rattus norvegicus, Homo sapiens [Ikeda 1985c, Eder 1997]
- 200000 Da (gel electrophoresis); Sus scrofa [Hauge 1956]
- 43000 Da (x * 43000); Mus musculus, Homo sapiens [Yamada 2005]
- 44000 Da (determined by SDS-PAGE and Western Blot analysis); Mus musculus [Beattie 2008]
- 44000 Da (x * 44000, SDS-PAGE); Homo sapiens, Sus scrofa [Eder 1997]
- 44672 Da (x * 44672, subunit, nucleotide sequence); Rattus norvegicus [Matsubara 1989]
- 64000 Da (2 * 64833, amino acid sequence determination, 2 * 64000, recombinant enzyme, SDS-PAGE); Acinetobacter sp. [Tani 2002]
- 64833 Da (2 * 64833, amino acid sequence determination, 2 * 64000, recombinant enzyme, SDS-PAGE); Acinetobacter sp. [Tani 2002]
- 70000 Da (Western blot analysis); Homo sapiens [Merritt II 2006]

pH optimum:
- 8 (activity assay); Mus musculus, Homo sapiens [Beattie 2008, ter Veld 2009]
- 8.5; Acinetobacter sp. [Tani 2002]

Temperature optimum:
- 32 °C (activity assay); Mus musculus [Beattie 2008]
- 37 °C (activity assay); Homo sapiens [ter Veld 2009]

pH stability:
- 5.5-8.7 (stable for at least 10 min at 37°C); Rattus norvegicus [Ikeda 1985c]
- 8-10 (recombinant enzyme); Acinetobacter sp. [Tani 2002]

Thermal stability:
- 50 °C (purified recombinant enzyme, 30 min, 80% remaining activity); Acinetobacter sp. [Tani 2002]

Storage:
- -20°C; Homo sapiens [Merritt II 2006]
- -20ºC, stable for at least 1 month; Rattus norvegicus [Furuta 1981a]

Crystal structure:
- complexed with myristoyl-CoA, hanging drop vapour diffusion method, in 0.1 M HEPES, pH 7.5, 17.6% polyethylene glycol 2000, 0.047 M MgCl2, and 5% glycerol; Homo sapiens [McAndrew 2008]
- in complex with myristoyl-CoA, sitting drop vapour diffusion method, in 0.1 M HEPES, pH 7.5, 17.6% polyethylene glycol 2000, 0.047 M MgCl2, and 5% glycerol; Homo sapiens [McAndrew 2008]
- purifed recombinant enzyme, hanging drop vapour diffusion method, 7 mg/ml protein in 20 mM Tris-HCl, pH 8.0, 150 mM sodium chloride, is mixed with 100 mM Tris-HCl, pH 8.0, 150 mM NaCl, 200 mM magnesium formate and 13% PEG 3350, 16°C, X-ray diffraction structure determination and analysis at 1.8 A resolution, molecular replacement; Caenorhabditis elegans [Li 2010]

Cloning:
- a vector plasmid pCB-mLCAD for transfection of LCAD-deficient mice is used; Mus musculus [Beattie 2008]
- expressed in Escherichia coli C43 (DE3) cells; Homo sapiens [McAndrew 2008]
- expressed in Escherichia coli strain C43 (DE3); Homo sapiens [Goetzman 2007]
- expressed in Escherichia coli strain C43(DE3); Homo sapiens [Goetzman 2007]
- expression in Escherichia coli; Homo sapiens [Nandy 1996, Djordjevic 1994]
- expression in Escherichia coli strain BL21(DE3); Caenorhabditis elegans [Li 2010]
- expression in Escherichia coli, strain BL21(DE); Homo sapiens [Eder 1997]
- expression in Escherichia coli, strain XL1-blue; Rattus norvegicus [Matsubara 1989]
- gene acdB, DNA and amino acid sequence determination and analysis, genes acdA and acdB are arranged in a tandem, expression of gene acdB in Escherichia coli strain JM109; Acinetobacter sp. [Tani 2002]
- into plasmid pCMV, expression in immune competent mice; Homo sapiens [Merritt II 2006]
- LCAD real-time RT-PCR expression analysis in different tissues; Homo sapiens [Maher 2010]
- transient and stable expression as C-terminally MYC-tagged enzyme in mouse C3H 10T1/2 fibroblastic cells using a mifepristone-inducible gene expression system, analysis of cell growth rates, enzyme expression rates, and effect on phospholipid synthesis, overview; Mus musculus [Takagi 2003]

Purification:
- 35-80% ammonium sulfate precipitation, DEAE-Sephadex A-50, hydroxyapatite; Rattus norvegicus [Ikeda 1983]
- 40-60% ammonium sulfate precipitation, DEAE-Sepharose, hydroxyapatite; Helianthus annuus [Bode 1999]
- 40-70% ammonium sulfate precipitation, Sephadex G-150, DEAE-cellulose, preparative electrophoresis; Bos taurus [Dommes 1984]
- 40-75% ammonium sulfate precipitation, G-200 electrophoresis; Bos taurus [Hall 1976]
- 40-80% ammonium sulfate precipitation, DEAE-Sephadex A-50, hydroxyapatite, matrex gel blue A, agarose-hexane-CoA, bio-gel A-0.5m; Rattus norvegicus [Ikeda 1985c]
- 40-80% ammonium sulfate precipitation, Q-Sepharose I, Q-Sepharose II, hydroxyapatite; Homo sapiens [Eder 1997]
- ammonium sulfate precipitation and DEAE-Sepharose Fast Flow column chromatography; Homo sapiens [McAndrew 2008]
- ammonium sulfate precipitation, DEAE Sepharose column chromatography, and SP Sepharose column chromatography; Homo sapiens [Goetzman 2007]
- ammonium sulfate precipitation, zone electrophoresis; Sus scrofa [Hauge 1956]
- DEAE-cellulose, blue dextran-sepharose, calcium phosphate gel-cellulose, blue dextran-sepharose, HPLC; Rattus norvegicus [Furuta 1981a]
- DEAE-Sepharose Fast Flow column chromatography and SP-Sepharose Fast Flow column chromatography; Homo sapiens [McAndrew 2008]
- Q-Sepharose, hydroxyapatite I, hydroxyapatite II; Sus scrofa [Eder 1997]
- recombinant acdB-encoded enzyme from Escherichia coli; Acinetobacter sp. [Tani 2002]
- recombinant enzyme from Escherichia coli strain BL21(DE3); Caenorhabditis elegans [Li 2010]

Application:
- CTE-II expression is induced during embryogenesis in association with neuronal differentiation, and persists after terminal differentiation in neurons at postnatal stages, resulting in constitutive high expression in the adult brain in a neuron-specific manner; Mus musculus [Yamada 2005]
- medicine (BACH is expressed in a cell-specific manner and plays a role in spermatogenesis); Mus musculus [Takagi 2006]
- medicine (LCAD gene replacement to the tibialis anterior muscle and livers of partially deficient LCAD mice is described, a surrogate model for human VLCAD deficiency); Mus musculus [Beattie 2008]
- medicine (VLCAD deficiency is characterized by elevated tissue levels of C14-C18 acyl-carnitines); Mus musculus [Primassin 2008]
- medicine (VLCAD represents a likely site for the modulation of substrate utilization during myocardial ischemia); Rattus norvegicus [Mason 2005]
- medicine (consensus guidelines for clinicians for the diagnosis and management of infants who are screen-positive for VLCAD deficiency); Homo sapiens [Arnold 2009]
- medicine (development of a durable gene therapy for VLCAD deficiency); Homo sapiens [Merritt II 2006]
- medicine (presence of a novel long-chain ACAD, i.e., ACAD9 in human embryonic and fetal brain); Homo sapiens [Oey 2006]
- medicine (the developed LC-MS/MS method is able to provide ample sensitivity to correctly and rapidly determine MCAD and VLCAD residual activity in human lymphocytes); Homo sapiens [ter Veld 2009]

Names used:
- see also EC 3.1.2.2, palmitoyl-CoA hydrolase; Mus musculus, Homo sapiens, Rattus norvegicus [Takagi 2003, Yamada 2005]
- ACAD 9; Homo sapiens [Oey 2006]
- AcdB; Acinetobacter sp. [Tani 2002]
- acyl-CoA dehydrogenase 9; Homo sapiens [Oey 2006]
- BACH; Mus musculus, Homo sapiens, Rattus norvegicus [Takagi 2003, Takagi 2006, Yamada 2005]
- CTE-II; Mus musculus, Homo sapiens, Rattus norvegicus [Yamada 2005]
- LCAD; Homo sapiens, Mus musculus, Caenorhabditis elegans [Clark-Taylor 2004, Berger 2004, Werdich 2007, Zhang 2007, Beattie 2008, ter Veld 2009, Li 2010, Maher 2010]
- long chain acyl coenzyme A dehydrogenase; Mus musculus [Beattie 2008]
- long chain acyl-CoA dehydrogenase; Homo sapiens, Mus musculus [Clark-Taylor 2004, Zhang 2007]
- long-chain acyl-CoA dehydrogenase; Mus musculus, Homo sapiens, Streptomyces platensis [Takagi 2003, Berger 2004, Zhang 2007, ter Veld 2009, Maher 2010, Rudolf 2015]
- long-chain acyl-CoA hydrolase; Mus musculus, Homo sapiens, Rattus norvegicus [Takagi 2006, Yamada 2005]
- MCAD; Homo sapiens [ter Veld 2009]
- medium long-chain acyl-CoA dehydrogenase; Homo sapiens [ter Veld 2009]
- MTE-II; Mus musculus, Homo sapiens, Rattus norvegicus [Yamada 2005]
- PtmO4; Streptomyces platensis [Rudolf 2015]
- type-II acyl-CoA thioesterase; Mus musculus, Homo sapiens, Rattus norvegicus [Yamada 2005]
- very long chain acyl-CoA dehydrogenase; Homo sapiens [Goetzman 2007, Arnold 2009]
- very long chain acyl-CoA dehydrogenase (catalyses the initial step of mitochondrial beta-oxidationof long-chain fatty acids with a chain length of 14 to 20 carbons); Homo sapiens [Zia 2007]
- very long-chain acyl-CoA dehydrogenase; Homo sapiens [Goetzman 2007, ter Veld 2009]
- very long-chain acyl-CoA dehydrogenase (metabolizes C14-C18 acyl-carnitines); Mus musculus [Primassin 2008]
- very-long-chain acyl-CoA dehydrogenase; Mus musculus, Homo sapiens [Werdich 2007, Law 2007, McAndrew 2008, Zia 2007, Tajima 2008, Korematsu 2009]
- very-long-chain acyl-CoA dehydrogenase (most active with C14 substrates); Homo sapiens [McAndrew 2008]
- very-long-chain acyl-coenzyme A dehydrogenase; Homo sapiens [Gobin-Limballe 2007]
- VLCAD; Rattus norvegicus, Homo sapiens, Mus musculus [Mason 2005, Djouadi 2005, Merritt II 2006, Gobin-Limballe 2007, Werdich 2007, Law 2007, McAndrew 2008, Zia 2007, Goetzman 2007, Primassin 2008, Tajima 2008, Arnold 2009, ter Veld 2009]
- VLCAD (optimal chain length specificity for fatty acyl-CoAs having 16 carbons in length); Homo sapiens [McAndrew 2008]
- VLMCAD; Homo sapiens [Goetzman 2007]

References:
[Matsubara 1989] Matsubara, Y.; Indo, Y.; Naito, E.; Ozasa, H.; Glassberg, R.; Vockley, J.; Ikeda, Y.; Kraus, J.; Tanaka, K. Molecular cloning and nucleotide sequence of cDNAs encoding the precursors of rat long chain acyl-coenzyme A, short chain acyl-coenzyme A, and isovaleryl-coenzyme A dehydrogenases. Sequence homology of four enzymes of the acyl-CoA dehydrogenase family (1989), J. Biol. Chem., 264, 16321-16331.
[Ikeda 1983] Ikeda, Y.; Dabrowski, C.; Tanaka, K. Separation and properties of five distinct acyl-CoA dehydrogenases from rat liver mitochondria. Identification of a new 2-methyl branched chain acyl-CoA dehydrogenase (1983), J. Biol. Chem., 258, 1066-1076.
[Ikeda 1987] Ikeda, Y.; Keese, S.M.; Fenton, W.A.; Tanaka, K. Biosynthesis of four rat liver mitochondrial acyl-CoA dehydrogenases: in vitro synthesis, import into mitochondria, and processing of their precursors in a cell-free system and in cultured cells (1987), Arch. Biochem. Biophys., 252, 662-674.
[Ikeda 1985c] Ikeda, Y.; Okamura-Ikeda, K.; Tanaka, K. Purification and characterization of short-chain, medium-chain, and long-chain acyl-CoA dehydrogenases from rat liver mitochondria. Isolation of the holo- and apoenzymes and conversion of the apoenzyme to the holoenzyme (1985), J. Biol. Chem., 260, 1311-1325.
[Dommes 1984] Dommes, V.; Kunau, W.H. Purification and properties of acyl coenzyme A dehydrogenases from bovine liver. Formation of 2-trans,4-cis-decadienoyl coenzyme A (1984), J. Biol. Chem., 259, 1789-1797.
[Furuta 1981a] Furuta, S.; Miyazawa, S.; Hashimoto, T. Purification and properties of rat liver acyl-CoA dehydrogenases and electron transfer flavoprotein (1981), J. Biochem., 90, 1739-1750.
[Hall 1976] Hall, C.L.; Heijkenskjöld, L.; Bartfai, T.; Ernster, L.; Kamin, H. Acyl coenzyme A dehydrogenases and electron-transferring flavoprotein from beef hart mitochondria (1976), Arch. Biochem. Biophys., 177, 402-414.
[Nandy 1996] Nandy, A.; Kieweg, V.; Kraeutle, F.G.; Vock, P.; Kuechler, B.; Bross, P.; Kim, J.J.P.; Rasched, I.; Ghisla, S. Medium-long-chain chimeric human acyl-CoA dehydrogenase: medium-chain enzyme with the active center base arrangement of long-chain acyl-CoA dehydrogenase (1996), Biochemistry, 35, 12402-12411.
[Eder 1997] Eder, M.; Krautle, F.; Dong, Y.; Vock, P.; Kieweg, V.; Kim, J.J.; Strauss, A.W.; Ghisla, S. Characterization of human and pig kidney long-chain-acyl-CoA dehydrogenases and their role in beta-oxidation (1997), Eur. J. Biochem., 245, 600-607.
[Hauge 1956] Hauge, J.G.; Crane, F.L.; Beinert, H. On the mechanism of dehydrogenation of fatty acyl derivatives of coenzyme A (1956), J. Biol. Chem., 219, 727-733.
[Djordjevic 1994] Djordjevic, S.; Dong, Y.; Paschke, R.; Frerman, F.E.; Strauss, A.W.; Kim, J.J. Identification of the catalytic base in long chain acyl-CoA dehydrogenase (1994), Biochemistry, 33, 4258-4264.
[Bode 1999] Bode, K.; Hooks, M.A.; Couee, I. Identification, separation, and characterization of acyl-coenzyme A dehydrogenases involved in mitochondrial beta-oxidation in higher plants (1999), Plant Physiol., 119, 1305-1314.
[Takagi 2003] Takagi, M.; Yamakawa, H.; Watanabe, T.; Suga, T.; Yamada, J. Inducible expression of long-chain acyl-CoA hydrolase gene in cell cultures (2003), Mol. Cell. Biochem., 252, 379-385.
[Tani 2002] Tani, A.; Ishige, T.; Sakai, Y.; Kato, N. Two acyl-CoA dehydrogenases of Acinetobacter sp. strain M-1 that uses very long-chain n-alkanes (2002), J. Biosci. Bioeng., 94, 326-329.
[Clark-Taylor 2004] Clark-Taylor, T.; Clark-Taylor, B.E. Is autism a disorder of fatty acid metabolism? Possible dysfunction of mitochondrial beta-oxidation by long chain acyl-CoA dehydrogenase (2004), Med. Hypotheses, 62, 970-975.
[Berger 2004] Berger, P.S.; Wood, P.A. Disrupted blastocoele formation reveals a critical developmental role for long-chain acyl-CoA dehydrogenase (2004), Mol. Genet. Metab., 82, 266-272.
[Takagi 2006] Takagi, M.; Ohtomo, T.; Hiratsuka, K.; Kuramochi, Y.; Suga, T.; Yamada, J. Localization of a long-chain acyl-CoA hydrolase in spermatogenic cells in mice (2006), Arch. Biochem. Biophys., 446, 161-166.
[Yamada 2005] Yamada, J. Long-chain acyl-CoA hydrolase in the brain (2005), Amino Acids, 28, 273-278.
[Mason 2005] Mason, K.E.; Stofan, D.A.; Szweda, L.I. Inhibition of very long chain acyl-CoA dehydrogenase during cardiac ischemia (2005), Arch. Biochem. Biophys., 437, 138-143.
[Oey 2006] Oey, N.A.; Ruiter, J.P.N.; Ijlst, L.; Attie-Bitach, T.; Vekemans, M.; Wanders, R.J.A.; Wijburg, F.A. Acyl-CoA dehydrogenase 9 (ACAD 9) is the long-chain acyl-CoA dehydrogenase in human embryonic and fetal brain (2006), Biochem. Biophys. Res. Commun., 346, 33-37.
[Djouadi 2005] Djouadi, F.; Aubey, F.; Schlemmer, D.; Ruiter, J.P.N.; Wanders, R.J.A.; Strauss, A.W.; Bastin, J. Bezafibrate increases very-long-chain acyl-CoA dehydrogenase protein and mRNA expression in deficient fibroblasts and is a potential therapy for fatty acid oxidation disorders (2005), Hum. Mol. Genet., 14, 2695-2703.
[Merritt II 2006] Merritt II, J.L.; Matern, D.; Vockley, J.; Daniels, J.; Ngyen, T.V.; Schowalter, D.B. In vitro characterization and in vivo expression of human very-long chain acyl-CoA dehydrogenase (2006), Mol. Genet. Metab., 88, 351-358.
[Gobin-Limballe 2007] Gobin-Limballe, S.; Djouadi, F.; Aubey, F.; Olpin, S.; Andresen, B.S.; Yamaguchi, S.; Mandel, H.; Fukao, T.; Ruiter, J.P.; Wanders, R.J.; McAndrew, R.; Kim, J.J.; Bastin, J. Genetic basis for correction of very-long-chain acyl-coenzyme A dehydrogenase deficiency by bezafibrate in patient fibroblasts: toward a genotype-based therapy (2007), Am. J. Hum. Genet., 81, 1133-1143.
[Werdich 2007] Werdich, A.A.; Baudenbacher, F.; Dzhura, I.; Jeyakumar, L.H.; Kannankeril, P.J.; Fleischer, S.; LeGrone, A.; Milatovic, D.; Aschner, M.; Strauss, A.W.; Anderson, M.E.; Exil, V.J. Polymorphic ventricular tachycardia and abnormal Ca2+ handling in very-long-chain acyl-CoA dehydrogenase null mice (2007), Am. J. Physiol. Heart Circ. Physiol., 292, H2202-H2211.
[Law 2007] Law, L.K.; Tang, N.L.; Tong, M.K.; Mak, T.W.; Wanders, R.J.; Lam, C.W. Novel missense mutations in the first Chinese patient with very-long-chain acyl-CoA dehydrogenase deficiency (2007), Clin. Chim. Acta, 375, 173-174.
[McAndrew 2008] McAndrew, R.P.; Wang, Y.; Mohsen, A.W.; He, M.; Vockley, J.; Kim, J.J. Structural basis for substrate fatty acyl chain specificity: crystal structure of human very-long-chain acyl-CoA dehydrogenase (2008), J. Biol. Chem., 283, 9435-9443.
[Zia 2007] Zia, A.; Kolodny, E.H.; Pastores, G.M. Very long chain acyl-CoA dehydrogenase deficiency in a pair of mildly affected monozygotic twin sister in their late fifties (2007), J. Inherit. Metab. Dis., 30, 817-817.
[Goetzman 2007] Goetzman, E.S.; Wang, Y.; He, M.; Mohsen, A.W.; Ninness, B.K.; Vockley, J. Expression and characterization of mutations in human very long-chain acyl-CoA dehydrogenase using a prokaryotic system (2007), Mol. Genet. Metab., 91, 138-147.
[Primassin 2008] Primassin, S.; Ter Veld, F.; Mayatepek, E.; Spiekerkoetter, U. Carnitine supplementation induces acylcarnitine production in tissues of very long-chain acyl-CoA dehydrogenase-deficient mice, without replenishing low free carnitine (2008), Pediatr. Res., 63, 632-637.
[Tajima 2008] Tajima, G.; Sakura, N.; Shirao, K.; Okada, S.; Tsumura, M.; Nishimura, Y.; Ono, H.; Hasegawa, Y.; Hata, I.; Naito, E.; Yamaguchi, S.; Shigematsu, Y.; Kobayashi, M. Development of a new enzymatic diagnosis method for very-long-chain acyl-CoA dehydrogenase deficiency by detecting 2-hexadecenoyl-CoA production and its application in tandem mass spectrometry-based selective screening and newborn screening in Japan (2008), Pediatr. Res., 64, 667-672.
[Zhang 2007] Zhang, D.; Liu, Z.X.; Choi, C.S.; Tian, L.; Kibbey, R.; Dong, J.; Cline, G.W.; Wood, P.A.; Shulman, G.I. Mitochondrial dysfunction due to long-chain acyl-CoA dehydrogenase deficiency causes hepatic steatosis and hepatic insulin resistance (2007), Proc. Natl. Acad. Sci. USA, 104, 17075-17080.
[Beattie 2008] Beattie, S.G.; Goetzman, E.; Tang, Q.; Conlon, T.; Campbell-Thompson, M.; Matern, D.; Vockley, J.; Flotte, T.R. Recombinant adeno-associated virus-mediated gene delivery of long chain acyl coenzyme A dehydrogenase (LCAD) into LCAD-deficient mice (2008), J. Gene Med., 10, 1113-1123.
[Arnold 2009] Arnold, G.L.; Van Hove, J.; Freedenberg, D.; Strauss, A.; Longo, N.; Burton, B.; Garganta, C.; Ficicioglu, C.; Cederbaum, S.; Harding, C.; Boles, R.G.; Matern, D.; Chakraborty, P.; Feigenbaum, A. A Delphi clinical practice protocol for the management of very long chain acyl-CoA dehydrogenase deficiency (2009), Mol. Genet. Metab., 96, 85-90.
[Korematsu 2009] Korematsu, S.; Kosugi, Y.; Kumamoto, T.; Yamaguchi, S.; Izumi, T. Novel mutation of early, perinatal-onset, myopathic-type very-long-chain acyl-CoA dehydrogenase deficiency (2009), Pediatr. Neurol., 41, 151-153.
[ter Veld 2009] ter Veld, F.; Mueller, M.; Kramer, S.; Haussmann, U.; Herebian, D.; Mayatepek, E.; Laryea, M.D.; Primassin, S.; Spiekerkoetter, U. A novel tandem mass spectrometry method for rapid confirmation of medium- and very long-chain acyl-CoA dehydrogenase deficiency in newborns (2009), PLoS ONE, 4, e6449.
[Li 2010] Li, Z.; Zhai, Y.; Fang, J.; Zhou, Q.; Geng, Y.; Sun, F. Purification, crystallization and preliminary crystallographic analysis of very-long-chain acyl-CoA dehydrogenase from Caenorhabditis elegans (2010), Acta Crystallogr. Sect. F, 66, 426-430.
[Maher 2010] Maher, A.C.; Mohsen, A.W.; Vockley, J.; Tarnopolsky, M.A. Low expression of long-chain acyl-CoA dehydrogenase in human skeletal muscle (2010), Mol. Genet. Metab., 100, 163-167.
[Rudolf 2015] Rudolf, J.D.; Dong, L.B.; Huang, T.; Shen, B. A genetically amenable platensimycin- and platencin-overproducer as a platform for biosynthetic explorations: a showcase of PtmO4, a long-chain acyl-CoA dehydrogenase (2015), Mol. Biosyst., 11, 2717-2726.